neferine
Electrophorus electricus, Comparative Toxicogenomics Database, MeSH C057222

Neferine results in decreased activity of protein:
- ACHE (PMID 20736023)
